Automatic matches of the figure's words to Homo sapiens gene names (unchecked): FGF19, BAS, FGFR4, CYP7A1, UCP1, NLRP3, CFTR, DIO2

Caption: Bile Acid-Mediated Signaling Through FXR and TGR5 Receptor Pathways. In the liver, cholesterol is converted to primary BAs via the CYP7A1. These BAs activate the nuclear receptor FXR, FXR activation directly induces SHP (small heterodimer partner) to downregulate CYP7A1. Subsequntely, BAs secret into intestine induces enterocyte FGF15/19 secretion and inverse to suppress hepatic CYP7A1 through the FGFR4/β-Klotho receptor, forming a negative feedback loop. In TGR5 mediated regulation: [1] BAs inhibit NF-κB-mediated inflammation in Kupffer cells through TGR5 while promoting HCO3− secretion via FXR-CFTR in cholangiocytes; [2] BA-activated TGR5 stimulates GLP-1 secretion from intestinal L cells; and [3] In adipose tissue, BAs enhance energy expenditure by activating the DIO2/T3 thermogenic pathway in brown fat and inducing UCP1-mediated browning of white fat. Solid arrows indicate activation
Paper: Differential roles of individual bile acid in physiology and disease. Mingjie Fan, et al. Pharmacol Res. 2025 Aug;218(NA). PMC13135775, F3
Pathway figure: Bile Acid-Mediated Signaling Through FXR and TGR5 Receptor Pathways
